Methylation-Mediated Silencing of RBP7 Promotes Breast Cancer Progression through PPAR and PI3K/AKT Pathway
Methylation-Mediated Silencing of RBP7 Promotes Breast Cancer Progression through PPAR and PI3K/AKT Pathway. Hong Lin, et al. J Oncol. 2022;2022:9039110. PMC9584705, F8

The hypothetical function of RBP7 in the regulation of the PPAR and PI3K/AKT pathways in ER+ breast cancer.

Candidate Homo sapiens genes, from OCR of the figure and alias matching: RBP7, PTEN, TF
